Curated chemical-gene interactions, Comparative Toxicogenomics Database
Organism: Mus musculus

Effects on cell and tissue processes:
- the compound results in decreased cellular metabolic process, in Skin, Cell Line, Tumor (PMID 22578452)

Compound: alpinoid-C (MeSH C575107)
